Kinetic measurements of one enzymatic reaction
Canis familiaris: trans-1,2-dihydrobenzene-1,2-diol dehydrogenase (EC 1.3.1.20), DHDH (Q9TV68). Source: Identity of dimeric dihydrodiol dehydrogenase as NADP(+)-dependent D-xylose dehydrogenase in pig liver (PMID 11306093).
  - forward direction; tissue liver; rate law Sequential ordered Bi Bi; pH 7.5, 25 °C; Km(L-Arabinose) 0.0097 M, concentration(NADP+) 0.00025 M, Vmax 6.333e-05 mol s^-1 g^-1
Macaca fuscata: trans-1,2-dihydrobenzene-1,2-diol dehydrogenase (EC 1.3.1.20), DHDH (Q7JK39). Source: Identity of dimeric dihydrodiol dehydrogenase as NADP(+)-dependent D-xylose dehydrogenase in pig liver (PMID 11306093).
  - forward direction; tissue kidney; rate law Sequential ordered Bi Bi; pH 7.5, 25 °C; Vmax 0.0002 mol s^-1 g^-1, Km(L-Arabinose) 0.03 M, concentration(NADP+) 0.00025 M
Oryctolagus cuniculus: trans-1,2-dihydrobenzene-1,2-diol dehydrogenase (EC 1.3.1.20), DHDH (Q9TV70). Source: Identity of dimeric dihydrodiol dehydrogenase as NADP(+)-dependent D-xylose dehydrogenase in pig liver (PMID 11306093).
  - forward direction; tissue lens; rate law Sequential ordered Bi Bi; pH 7.5, 25 °C; concentration(NADP+) 0.00025 M, Vmax 0.000105 mol s^-1 g^-1, Km(L-Arabinose) 0.037 M
Sus scrofa: D-xylose 1-dehydrogenase (NADP+) (EC 1.1.1.179), DHDH (Q9TV69). Source: NADP(+)-dependent D-xylose dehydrogenase from pig liver. Purification and properties (PMID 2327952).
  - forward direction; tissue liver; pH 7.5, 30 °C; kcat 45 s^-1, Vmax 9.833e-05 mol s^-1 g^-1, concentration(NADP+) 0.0005 M, concentration(L-Arabinose) 0.1 M, Km(L-Arabinose) 0.057 M, kcat/Km(L-Arabinose) 789 M^-1 s^-1
  - forward direction; tissue liver; rate law Ping Pong Bi Bi; pH 7.5, 30 °C; Km(L-Arabinose) 0.088 M, Km(NADP+) 9.5e-05 M
  - forward direction; tissue liver; rate law Sequential Bi Bi; pH 7.5, 30 °C; Km(NADP+) 7e-05 M, Km(L-Arabinose) 0.071 M
Sus scrofa: trans-1,2-dihydrobenzene-1,2-diol dehydrogenase (EC 1.3.1.20), DHDH (Q9TV69). Source: Identity of dimeric dihydrodiol dehydrogenase as NADP(+)-dependent D-xylose dehydrogenase in pig liver (PMID 11306093).
  - forward direction; tissue liver; rate law Sequential ordered Bi Bi; pH 7.5, 25 °C; Vmax 3.667e-05 mol s^-1 g^-1, concentration(NADP+) 0.00025 M, Km(L-Arabinose) 0.01 M

Reaction: NADP+ + L-Arabinose <-> H+ + NADPH + L-Arabino-1,5-lactone (SABIO-RK)